Reaction: ubiquinol-2 = ubiquinone-6
Not balanced or not checked.

The same reaction in each source database:
- ModelSEED: 2 H+ + Ubiquinone-6 = QH2

Names: RXN0-5244.c.chlamyexp.UBIQUINOL-30_UBIQUINONE-6

Source identifiers: ModelSEED rxn38986
MetaNetX MNXR182668
